Kinetic measurements of one enzymatic reaction
Bos taurus: 3',5'-cyclic-nucleotide phosphodiesterase (EC 3.1.4.17), PDE1B (Q01061), PDE1A (P14100). Source: Substrate specificity of cyclic nucleotide phosphodiesterase from beef heart and from Dictyostelium discoideum (PMID 6301815).
  forward direction; tissue heart; cofactor Mg2+; rate law Michaelis-Menten; pH 7.5, 30 °C; concentration(unknown compound) 0.0025 mg/ml, concentration(3',5'-Cyclic AMP) 0 to 1e-06 M, Km(3',5'-Cyclic AMP) 2.5e-05 M, concentration(Mg2+) 0.002 M
Dictyostelium discoideum: 3',5'-cyclic-GMP phosphodiesterase (EC 3.1.4.35), pde3 (B0G0Y8). Source: Identification and characterization of DdPDE3, a cGMP-selective phosphodiesterase from Dictyostelium (PMID 11171061).
  forward direction; cofactor Mg2+; rate law Michaelis-Menten; recombinant; pH 7, 22 °C; concentration(Mg2+) 0.001 M, concentration(3',5'-Cyclic AMP) 0 to 0.001 M, Km(3',5'-Cyclic AMP) 0.000145 M
Dictyostelium discoideum: 3',5'-cyclic-AMP phosphodiesterase (EC 3.1.4.53), pdsA (P12019). Source: DdPDE4, a novel cAMP-specific phosphodiesterase at the surface of dictyostelium cells (PMID 16644729).
  forward direction; pH 7, 22 °C; Vmax 1.667e-09 mol s^-1 g^-1, Km(3',5'-Cyclic AMP) 1e-06 M
Dictyostelium discoideum: 3',5'-cyclic-AMP phosphodiesterase (EC 3.1.4.53), pdsA (P12019). Source: Substrate specificity of cyclic nucleotide phosphodiesterase from beef heart and from Dictyostelium discoideum (PMID 6301815).
  forward direction; rate law Michaelis-Menten; pH 7.5, 20 °C; Km(3',5'-Cyclic AMP) 5e-07 to 1e-06 M, concentration(3',5'-Cyclic AMP) 1e-07 to 0.00025 M
Dictyostelium discoideum: 3',5'-cyclic-AMP phosphodiesterase (EC 3.1.4.53), regA (Q23917). Source: DdPDE4, a novel cAMP-specific phosphodiesterase at the surface of dictyostelium cells (PMID 16644729).
  forward direction; pH 7, 22 °C; Vmax 8.333e-10 mol s^-1 g^-1, Km(3',5'-Cyclic AMP) 5e-06 M
Dictyostelium discoideum: 3',5'-cyclic-AMP phosphodiesterase (EC 3.1.4.53), regA (Q23917). Source: An intersection of the cAMP/PKA and two-component signal transduction systems in Dictyostelium (PMID 9582277).
  forward direction; rate law Michaelis-Menten; recombinant; pH 8, 25 °C; concentration(3',5'-Cyclic AMP) 1e-06 to 0.0001 M, Km(3',5'-Cyclic AMP) 6.7e-06 M
  forward direction; inhibited by 3-Isobutyl-1-methylxanthine
  forward direction; rate law Michaelis-Menten; recombinant; pH 8, 25 °C; concentration(3',5'-Cyclic AMP) 1e-06 to 0.0001 M, Km(3',5'-Cyclic AMP) 5.2e-06 ± 2e-07 M
  forward direction; activated by Phosphoramidate; rate law Michaelis-Menten; recombinant; pH 8, 25 °C; concentration(3',5'-Cyclic AMP) 2e-06 to 5e-05 M, concentration(Phosphoramidate) 0.01 M, Km(3',5'-Cyclic AMP) 4.2e-06 M
Dictyostelium discoideum: 3',5'-cyclic-AMP phosphodiesterase (EC 3.1.4.53), pde7 (Q54HY0). Source: Seven Dictyostelium discoideum phosphodiesterases degrade three pools of cAMP and cGMP (PMID 17040207).
  forward direction; rate law Hill Cooperativity; recombinant; pH 7, 22 °C; Vmax 4.667e-13 mol/s, concentration(3',5'-Cyclic AMP) 0 to 1e-08 M, Hill coefficient(3',5'-Cyclic AMP) 0.79, S_half(3',5'-Cyclic AMP) 1.25e-05 M
  forward direction
Dictyostelium discoideum: 3',5'-cyclic-AMP phosphodiesterase (EC 3.1.4.53), Pde4 (Q86H13). Source: DdPDE4, a novel cAMP-specific phosphodiesterase at the surface of dictyostelium cells (PMID 16644729).
  forward direction; rate law Michaelis-Menten; recombinant; pH 7, 22 °C; Vmax 7e-08 mol s^-1 g^-1, Km(3',5'-Cyclic AMP) 9.6e-06 M, concentration(3',5'-Cyclic AMP) 0 to 1e-05 M
  forward direction; rate law Michaelis-Menten; pH 7, 22 °C; Km(3',5'-Cyclic AMP) 1e-05 M, Vmax 2.167e-10 mol s^-1 g^-1
Dictyostelium discoideum: 3',5'-cyclic-AMP phosphodiesterase (EC 3.1.4.53), pdeE (Q8MM62). Source: Identification and characterization of two unusual cGMP-stimulated phoshodiesterases in dictyostelium (PMID 12429832).
  forward direction; rate law Michaelis-Menten; recombinant; pH 7, 22 °C; Km(3',5'-Cyclic AMP) 0.0002 M, Vmax 1.083e-05 mol s^-1 g^-1, Activation constant(3',5'-Cyclic AMP) 7.1e-07 M, concentration(3',5'-Cyclic AMP) 1e-08 to 0.005 M
Dictyostelium discoideum: 3',5'-cyclic-AMP phosphodiesterase (EC 3.1.4.53), pdeE (Q8MM62). Source: Characterization of a cAMP-stimulated cAMP phosphodiesterase in Dictyostelium discoideum (PMID 12574165).
  forward direction; cofactor Mg2+; rate law Michaelis-Menten; recombinant; pH 7, 22 °C; concentration(3',5'-Cyclic AMP) 1e-08 to 0.01 M, Activation constant(3',5'-Cyclic AMP) 1e-05 M, Km(3',5'-Cyclic AMP) 0.001 M, concentration(Mg2+) 0.001 M, Vmax 3.667e-08 mol s^-1 g^-1
  forward direction; cofactor Mn2+; rate law Activation; recombinant; pH 7, 22 °C; concentration(3',5'-Cyclic AMP) 1e-05 M, Km(Mn2+) 1e-05 to 0.0001 M
Dictyostelium discoideum: 3',5'-cyclic-AMP phosphodiesterase (EC 3.1.4.53), pdeE (Q8MM62). Source: DdPDE4, a novel cAMP-specific phosphodiesterase at the surface of dictyostelium cells (PMID 16644729).
  forward direction; pH 7, 22 °C; Km(3',5'-Cyclic AMP) 0.0002 M, Vmax 8.667e-08 mol s^-1 g^-1
Escherichia coli: 3',5'-cyclic-AMP phosphodiesterase (EC 3.1.4.53), cpdA (P0AEW4). Source: Identification of the cpdA gene encoding cyclic 3',5'-adenosine monophosphate phosphodiesterase in Escherichia coli (PMID 8810311).
  forward direction; rate law Michaelis-Menten; recombinant; pH 7, 37 °C; Km(3',5'-Cyclic AMP) 0.0005 M, Vmax 3.333e-05 mol s^-1 g^-1
Helicobacter pylori: 3',5'-cyclic-nucleotide phosphodiesterase (EC 3.1.4.17), HP_1042 (O25683). Source: Biochemical Characterization of Hypothetical Proteins from Helicobacter pylori (PMID 23825549).
  forward direction; rate law Michaelis-Menten; pH 4.5, 30 °C; concentration(unknown compound) 1.2e-08 M, Vmax 3.35e-05 ± 1.167e-06 M s^-1, Km(3',5'-Cyclic AMP) 0.00088 ± 0.00012 M, kcat 33.47 ± 1.217 s^-1, concentration(3',5'-Cyclic AMP) 0 to 0.005 M, kcat/Km(3',5'-Cyclic AMP) 3.8e+04 M^-1 s^-1
Homo sapiens: 3',5'-cyclic-nucleotide phosphodiesterase (EC 3.1.4.17).
  forward direction; rate law Michaelis-Menten; recombinant; pH 8, 37 °C; concentration(3',5'-Cyclic AMP) 1e-07 to 2e-06 M, Vmax 1.05e-08 ± 2e-09 mol s^-1 g^-1, Km(3',5'-Cyclic AMP) 2.6e-07 ± 4.8e-08 M
Homo sapiens: 3',5'-cyclic-nucleotide phosphodiesterase (EC 3.1.4.17), PDE3A (Q14432). Source: New insights from the structure-function analysis of the catalytic region of human platelet phosphodiesterase 3A: a role for the unique 44-amino acid insert (PMID 16873361).
  forward direction; tissue platelet; rate law Michaelis-Menten; recombinant; pH 7.8, 30 °C; kcat/Km(3',5'-Cyclic AMP) 7.78e+06 M^-1 s^-1, concentration(3',5'-Cyclic AMP) 2e-08 to 1.4e-05 M, Km(3',5'-Cyclic AMP) 2.3e-07 ± 1.5e-07 M, kcat 1.78 s^-1
  forward direction; tissue platelet
Homo sapiens: 3',5'-cyclic-nucleotide phosphodiesterase (EC 3.1.4.17), PDE10A (Q9Y233). Source: Structural insight into substrate specificity of phosphodiesterase 10 (PMID 17389385).
  forward direction; cofactor Mg2+; rate law Michaelis-Menten; recombinant; pH 7.5, 22 °C; Km(3',5'-Cyclic AMP) 5.6e-08 M, kcat/Km(3',5'-Cyclic AMP) 5.9e+06 M^-1 s^-1, Vmax 8.45e-06 mol s^-1 g^-1, kcat 0.33 s^-1
Homo sapiens: 3',5'-cyclic-GMP phosphodiesterase (EC 3.1.4.35), PDE9A (O76083). Source: Structural asymmetry of phosphodiesterase-9, potential protonation of a glutamic acid, and role of the invariant glutamine (PMID 21483814).
  forward direction; rate law Michaelis-Menten; recombinant; pH 8.2, 22 °C; Vmax 6.167e-05 ± 1.667e-06 mol s^-1 g^-1, kcat 2.37 ± 0.06 s^-1, Km(3',5'-Cyclic AMP) 0.000501 ± 4.3e-05 M
  forward direction
Homo sapiens: 3',5'-cyclic-AMP phosphodiesterase (EC 3.1.4.53).
  forward direction; rate law Michaelis-Menten; recombinant; pH 8, 37 °C; Km(3',5'-Cyclic AMP) 2e-06 ± 1e-08 M
  forward direction; recombinant; pH 7.2, 30 °C; Km(3',5'-Cyclic AMP) 4.2e-06 ± 1.1e-06 M
Homo sapiens: 3',5'-cyclic-AMP phosphodiesterase (EC 3.1.4.53), PDE4A (P27815). Source: Identification and characterization of PDE4A11, a novel, widely expressed long isoform encoded by the human PDE4A cAMP phosphodiesterase gene (PMID 15738310).
  forward direction; recombinant; pH 7.2, 30 °C; Km(3',5'-Cyclic AMP) 3.7e-06 ± 1.8e-06 M
  forward direction; inhibited by Rolipram
  forward direction; inhibited by Cilomilast
  forward direction; inhibited by Roflumilast
  forward direction; inhibited by Denbufylline
  forward direction; inhibited by Ro 20-1724
Homo sapiens: 3',5'-cyclic-AMP phosphodiesterase (EC 3.1.4.53), PDE11A (Q9HCR9). Source: Isolation and characterization of two novel phosphodiesterase PDE11A variants showing unique structure and tissue-specific expression (PMID 10906126).
  forward direction; tissue prostate; cofactor Mg2+; rate law Michaelis-Menten; recombinant; pH 8, 37 °C; concentration(3',5'-Cyclic AMP) 1e-07 to 1e-05 M, Km(3',5'-Cyclic AMP) 3e-06 ± 2.6e-07 M, concentration(Mg2+) 0.005 M, Vmax 4.5e-06 ± 4.667e-07 mol s^-1 g^-1
  forward direction; tissue testis; cofactor Mg2+; rate law Michaelis-Menten; recombinant; pH 8, 37 °C; Km(3',5'-Cyclic AMP) 3e-06 ± 2.8e-07 M, concentration(Mg2+) 0.005 M, concentration(3',5'-Cyclic AMP) 1e-07 to 1e-05 M
  forward direction; tissue prostate; inhibited by 3-Isobutyl-1-methylxanthine; cofactor Mg2+
  forward direction; tissue prostate; inhibited by Zaprinast; cofactor Mg2+
  forward direction; tissue prostate; inhibited by Dipyridamole; cofactor Mg2+
  forward direction; tissue prostate; inhibited by 7alpha,8alpha-Dihydro-2-[[4-(trifluoromethyl)phenyl]methyl]-5-methyl-7,8-trimethylene-5H-imidazo[2,1-b]purine-4(1H)-one; cofactor Mg2+
  forward direction; tissue prostate; inhibited by E4021; cofactor Mg2+
  forward direction; tissue prostate; inhibited by 3',5'-Cyclic GMP; cofactor Mg2+
  forward direction; tissue testis; inhibited by 3-Isobutyl-1-methylxanthine; cofactor Mg2+
  forward direction; tissue testis; inhibited by Vinpocetine; cofactor Mg2+
  forward direction; tissue testis; inhibited by Zaprinast; cofactor Mg2+
  forward direction; tissue testis; inhibited by Dipyridamole; cofactor Mg2+
  forward direction; tissue testis; inhibited by 7alpha,8alpha-Dihydro-2-[[4-(trifluoromethyl)phenyl]methyl]-5-methyl-7,8-trimethylene-5H-imidazo[2,1-b]purine-4(1H)-one; cofactor Mg2+
  forward direction; tissue testis; inhibited by E4021; cofactor Mg2+
  forward direction; tissue testis; inhibited by 3',5'-Cyclic GMP; cofactor Mg2+
Homo sapiens: 3',5'-cyclic-AMP phosphodiesterase (EC 3.1.4.53), PDE11A (Q9HCR9). Source: Cloning and characterization of two splice variants of human phosphodiesterase 11A (PMID 11050148).
  forward direction; tissue testis; recombinant; pH 7.5; concentration(3',5'-Cyclic AMP) 1e-07 to 6.25e-05 M, Km(3',5'-Cyclic AMP) 5.7e-06 M
  forward direction; tissue testis; recombinant; pH 7.5; concentration(3',5'-Cyclic AMP) 1e-07 to 6.25e-05 M, Km(3',5'-Cyclic AMP) 3.3e-06 M
  forward direction; tissue testis; inhibited by 3-Isobutyl-1-methylxanthine
  forward direction; tissue testis; inhibited by Dipyridamole
  forward direction; tissue testis; inhibited by Zaprinast
Homo sapiens: 3',5'-cyclic-AMP phosphodiesterase (EC 3.1.4.53), PDE11A (Q9HCR9). Source: Identification of rat cyclic nucleotide phosphodiesterase 11A (PDE11A): comparison of rat and human PDE11A splicing variants (PMID 11502204).
  forward direction; rate law Michaelis-Menten; recombinant; pH 8, 37 °C; Km(3',5'-Cyclic AMP) 3.2e-06 ± 1.4e-07 M
  forward direction; rate law Michaelis-Menten; recombinant; pH 8, 37 °C; Km(3',5'-Cyclic AMP) 2e-06 ± 3e-08 M
  forward direction; rate law Michaelis-Menten; recombinant; pH 8, 37 °C; Km(3',5'-Cyclic AMP) 2.7e-06 ± 3e-08 M
Homo sapiens: inorganic diphosphatase (EC 3.6.1.1), PRUNE1 (Q86TP1). Source: Domain mapping on the human metastasis regulator protein h-Prune reveals a C-terminal dimerization domain (PMID 17655525).
  forward direction; recombinant; pH 7.4, 30 °C; concentration(3',5'-Cyclic AMP) 1e-07 to 2.5e-06 M, concentration(unknown compound) 0.008 mg/ml, Vmax 3.167e-07 mol s^-1 g^-1, Km(3',5'-Cyclic AMP) 1.4e-06 M
  forward direction; Km(cAMP) 1.5e-06 M, concentration(Enzyme) 0.008 mg/ml, Vmax 3.333e-07 mol s^-1 g^-1, concentration(cAMP) 1e-07 to 2.5e-06 M
Mus musculus: 3',5'-cyclic-nucleotide phosphodiesterase (EC 3.1.4.17).
  forward direction; recombinant; pH 8, 30 °C; Km(3',5'-Cyclic AMP) 2e-07 M, concentration(3',5'-Cyclic AMP) 1.25e-07 to 0.0001 M
Mus musculus: 3',5'-cyclic-nucleotide phosphodiesterase (EC 3.1.4.17), Pde10a (Q8CA95). Source: Isolation and characterization of a dual-substrate phosphodiesterase gene family: PDE10A (PMID 10359840).
  forward direction; rate law Michaelis-Menten; recombinant; pH 7.5; Vmax 1.233e-05 mol s^-1 g^-1, concentration(3',5'-Cyclic AMP) 0 to 4e-05 M, Km(3',5'-Cyclic AMP) 5e-08 M
  forward direction; inhibited by 3-Isobutyl-1-methylxanthine; IC50(3-Isobutyl-1-methylxanthine) 2.6e-06 ± 6e-07 M
  forward direction; inhibited by Erythro-9-(2-hydroxy-3-nonyl)adenine; IC50(Erythro-9-(2-hydroxy-3-nonyl)adenine) 6.9e-05 ± 2.8e-06 M
Mus musculus: 3',5'-cyclic-nucleotide phosphodiesterase (EC 3.1.4.17), Pde3a (Q9Z0X4). Source: Cloning and characterization of the cyclic guanosine monophosphate-inhibited phosphodiesterase PDE3A expressed in mouse oocyte (PMID 11420239).
  forward direction; tissue oocyte; Km(3'',5''-Cyclic AMP) 5e-07 M, concentration(3'',5''-Cyclic AMP) 1.25e-07 to 0.0001 M
  forward direction; tissue oocyte; inhibited by Cilostamide; concentration(3'',5''-Cyclic AMP) 1e-06 M, concentration(Cilostamide) 1e-09 to 0.0001 M, IC50(Cilostamide) 5e-08 M
  forward direction; tissue oocyte; inhibited by Cilostamide; concentration(3'',5''-Cyclic AMP) 1e-06 M, IC50(Cilostamide) 5e-08 M, concentration(Cilostamide) 1e-09 to 0.0001 M
  forward direction; tissue oocyte; inhibited by Hypoxanthine; concentration(3'',5''-Cyclic AMP) 1e-06 M, concentration(Hypoxanthine) 1e-09 to 0.01 M, IC50(Hypoxanthine) 0.0005 to 0.001 M
Pseudomonas aeruginosa: 3',5'-cyclic-AMP phosphodiesterase (EC 3.1.4.53).
  forward direction; recombinant; pH 7.6, 25 °C; Vmax 0.05667 ± 0.005 M s^-1 g^-1, Km(3',5'-Cyclic AMP) 7.2e-06 ± 1.4e-06 M, concentration(unknown compound) 5e-05 mg/ml, concentration(3',5'-Cyclic AMP) 0 to 2e-05 M
Pseudomonas aeruginosa: 3',5'-cyclic-AMP phosphodiesterase (EC 3.1.4.53), cpdA (D4P095). Source: In vitro and in vivo characterization of the Pseudomonas aeruginosa cyclic AMP (cAMP) phosphodiesterase CpdA, required for cAMP homeostasis and virulence factor regulation (PMID 20348254).
  forward direction; cofactor Fe2+; recombinant; pH 7.6, 25 °C; concentration(3',5'-Cyclic AMP) 0 to 2e-05 M, concentration(unknown compound) 5e-05 mg/ml, Vmax 0.09333 ± 0.006667 M s^-1 g^-1, Km(3',5'-Cyclic AMP) 6.7e-06 ± 1.2e-06 M, concentration(Fe2+) 1e-05 M
Rattus norvegicus: 3',5'-cyclic-nucleotide phosphodiesterase (EC 3.1.4.17).
  forward direction; rate law Michaelis-Menten; pH 8, 30 °C; Km(3',5'-Cyclic AMP) 2.04e-06 ± 1.2e-07 M, Vmax 3.5e-09 ± 1.667e-10 mol s^-1 g^-1
  forward direction; rate law Michaelis-Menten; pH 8, 30 °C; Vmax 6.567e-08 ± 3.333e-10 mol s^-1 g^-1, Km(3',5'-Cyclic AMP) 0.000134 ± 8e-06 M
  forward direction; rate law Michaelis-Menten; pH 7.4, 30 °C; Km(3',5'-Cyclic AMP) 3.5e-07 ± 2e-08 M, concentration(3',5'-Cyclic AMP) 0 to 1e-06 M, Vmax 2.133e-10 ± 1.017e-11 mol s^-1 g^-1
  forward direction; rate law Michaelis-Menten; pH 7.4, 30 °C; concentration(3',5'-Cyclic AMP) 0 to 1e-06 M, Vmax 3.533e-10 ± 2.717e-11 mol s^-1 g^-1, Km(3',5'-Cyclic AMP) 5e-07 ± 7e-08 M
  forward direction; rate law Michaelis-Menten; pH 8, 37 °C; concentration(3',5'-Cyclic AMP) 1e-07 to 2e-06 M, Km(3',5'-Cyclic AMP) 2.6e-07 M
Rattus norvegicus: 3',5'-cyclic-nucleotide phosphodiesterase (EC 3.1.4.17), Pde10a (Q9QYJ6). Source: Striatum- and testis-specific phosphodiesterase PDE10A isolation and characterization of a rat PDE10A (PMID 10583409).
  forward direction; tissue corpus striatum; inhibited by Dipyridamole; concentration(3',5'-Cyclic AMP) 3e-07 M, IC50(Dipyridamole) 9.4e-07 M
Rattus norvegicus: 3',5'-cyclic-AMP phosphodiesterase (EC 3.1.4.53). Source: Regulation of follicle-stimulating hormone and dibutyryl adenosine 3',5'-monophosphate of a phosphodiesterase isoenzyme of the Sertoli cell (PMID 6174319).
  forward direction; tissue Sertoli cell; cofactor Mg2+; rate law Michaelis-Menten; pH 8, 34 °C; concentration(Mg2+) 0.005 M, Km(3',5'-Cyclic AMP) 2.69e-06 ± 1.3e-07 M, Km(3',5'-Cyclic AMP) 1.323e-05 ± 3.5e-07 M, concentration(3',5'-Cyclic AMP) 1e-06 to 0.0001 M
  forward direction; tissue Sertoli cell; cofactor Mg2+; rate law Michaelis-Menten; pH 8, 34 °C; concentration(Mg2+) 0.005 M, Km(3',5'-Cyclic AMP) 8.72e-06 ± 1.7e-06 M, Km(3',5'-Cyclic AMP) 5.2e-05 ± 8e-06 M, concentration(3',5'-Cyclic AMP) 1e-06 to 0.0001 M
Rattus norvegicus: 3',5'-cyclic-AMP phosphodiesterase (EC 3.1.4.53), Pde4d (P14270). Source: Properties and hormonal regulation of two structurally related cAMP phosphodiesterases from the rat Sertoli cell (PMID 1655746).
  forward direction; tissue Sertoli cell; cofactor Mg2+; rate law Michaelis-Menten; recombinant; pH 8, 34 °C; specific enz. activity 9.883e-09 ± 1.083e-09 mol s^-1 g^-1, concentration(Mg2+) 0.01 M, Km(3',5'-Cyclic AMP) 1.9e-06 M, concentration(3',5'-Cyclic AMP) 1e-07 to 5e-05 M
  forward direction; tissue Sertoli cell; cofactor Mg2+; rate law Michaelis-Menten; recombinant; pH 8, 34 °C; specific enz. activity 1.193e-08 ± 1.5e-09 mol s^-1 g^-1, concentration(3',5'-Cyclic AMP) 1e-07 to 5e-05 M, Km(3',5'-Cyclic AMP) 1.81e-06 M, concentration(Mg2+) 0.01 M
  forward direction; tissue Sertoli cell; inhibited by 3-Isobutyl-1-methylxanthine; cofactor Mg2+
  forward direction; tissue Sertoli cell; inhibited by Rolipram; cofactor Mg2+
  forward direction; tissue Sertoli cell; inhibited by 4-(3-Butoxy-4-methoxybenzyl)-2-imidazolidinone; cofactor Mg2+
  forward direction; tissue Sertoli cell; inhibited by Cilostamide; cofactor Mg2+
Rattus norvegicus: 3',5'-cyclic-AMP phosphodiesterase (EC 3.1.4.53), Pde4d (P14270). Source: Alterations in proteoglycan synthesis selectively impair FSH-induced particulate cAMP-phosphodiesterase 4 (PDE4) activation in immature rat Sertoli cells (PMID 17261351).
  forward direction; tissue Sertoli cell; rate law Michaelis-Menten; pH 8, 34 °C; concentration(3',5'-Cyclic AMP) 5e-08 to 1e-05 M, Vmax 1.428e-09 ± 1.533e-10 mol s^-1 g^-1, Km(3',5'-Cyclic AMP) 3.8e-07 ± 3e-08 M
  forward direction; tissue Sertoli cell; activated by Follicle-stimulating hormone; rate law Michaelis-Menten; pH 8, 34 °C; Vmax 3.023e-09 ± 3.2e-10 mol s^-1 g^-1, concentration(3',5'-Cyclic AMP) 5e-08 to 1e-05 M, Km(3',5'-Cyclic AMP) 4.7e-07 ± 8e-08 M, concentration(Follicle-stimulating hormone) 0.0001 mg/ml
  forward direction; tissue Sertoli cell; inhibited by Chlorate; rate law Michaelis-Menten; pH 8, 34 °C; Vmax 1.157e-09 ± 1.95e-10 mol s^-1 g^-1, concentration(3',5'-Cyclic AMP) 5e-08 to 1e-05 M, concentration(Chlorate) 0.01 M, Km(3',5'-Cyclic AMP) 4.7e-07 ± 9e-08 M
  forward direction; tissue Sertoli cell; activated by Follicle-stimulating hormone; inhibited by Chlorate; rate law Michaelis-Menten; pH 8, 34 °C; Km(3',5'-Cyclic AMP) 4.1e-07 ± 4e-08 M, concentration(3',5'-Cyclic AMP) 5e-08 to 1e-05 M, concentration(Follicle-stimulating hormone) 0.0001 mg/ml, concentration(Chlorate) 0.01 M, Vmax 1.83e-09 ± 2.783e-10 mol s^-1 g^-1
  forward direction; tissue Sertoli cell; activated by Follicle-stimulating hormone; inhibited by p-Nitrophenyl-beta-D-xylopyranoside; rate law Michaelis-Menten; pH 8, 34 °C; concentration(3',5'-Cyclic AMP) 5e-08 to 1e-05 M, concentration(Follicle-stimulating hormone) 0.0001 mg/ml, Vmax 1.912e-09 ± 1.2e-10 mol s^-1 g^-1, concentration(p-Nitrophenyl-beta-D-xylopyranoside) 0.001 M, Km(3',5'-Cyclic AMP) 3.4e-07 ± 4e-08 M
  forward direction; tissue Sertoli cell; inhibited by p-Nitrophenyl-beta-D-xylopyranoside; rate law Michaelis-Menten; pH 8, 34 °C; concentration(3',5'-Cyclic AMP) 5e-08 to 1e-05 M, Km(3',5'-Cyclic AMP) 4.8e-07 ± 8e-08 M, concentration(p-Nitrophenyl-beta-D-xylopyranoside) 0.001 M, Vmax 1.135e-09 ± 3.567e-10 mol s^-1 g^-1
Rattus norvegicus: 3',5'-cyclic-AMP phosphodiesterase (EC 3.1.4.53), Pde4d (P14270). Source: Characterization of a hormone-inducible, high affinity adenosine 3'-5'-cyclic monophosphate phosphodiesterase from the rat Sertoli cell (PMID 7794911).
  forward direction; tissue Sertoli cell; cofactor Mg2+; rate law Michaelis-Menten; pH 8, 34 °C; Vmax 0.00015 to 0.0001667 mol s^-1 g^-1, Km(3',5'-Cyclic AMP) 1.971e-06 ± 2.6e-07 M, concentration(Mg2+) 0.005 M
  forward direction; tissue Sertoli cell; inhibited by Ro 20-1724; cofactor Mg2+
  forward direction; tissue Sertoli cell; inhibited by Rolipram; cofactor Mg2+
  forward direction; tissue Sertoli cell; inhibited by 3-Isobutyl-1-methylxanthine; cofactor Mg2+
Rattus norvegicus: 3',5'-cyclic-AMP phosphodiesterase (EC 3.1.4.53), Pde4b (P14646). Source: Properties and hormonal regulation of two structurally related cAMP phosphodiesterases from the rat Sertoli cell (PMID 1655746).
  forward direction; tissue Sertoli cell; cofactor Mg2+; rate law Michaelis-Menten; recombinant; pH 8, 34 °C; concentration(Mg2+) 0.01 M, concentration(3',5'-Cyclic AMP) 1e-07 to 5e-05 M, Km(3',5'-Cyclic AMP) 2.5e-06 M, specific enz. activity 1.418e-08 ± 2.383e-09 mol s^-1 g^-1
  forward direction; tissue Sertoli cell; cofactor Mg2+; rate law Michaelis-Menten; recombinant; pH 8, 34 °C; concentration(3',5'-Cyclic AMP) 1e-07 to 5e-05 M, concentration(Mg2+) 0.01 M, Km(3',5'-Cyclic AMP) 2.85e-06 M, specific enz. activity 5.133e-09 ± 9.333e-10 mol s^-1 g^-1
  forward direction; tissue Sertoli cell; inhibited by 3-Isobutyl-1-methylxanthine; cofactor Mg2+
  forward direction; tissue Sertoli cell; inhibited by Rolipram; cofactor Mg2+
  forward direction; tissue Sertoli cell; inhibited by 4-(3-Butoxy-4-methoxybenzyl)-2-imidazolidinone; cofactor Mg2+
  forward direction; tissue Sertoli cell; inhibited by Cilostamide; cofactor Mg2+
Rattus norvegicus: 3',5'-cyclic-AMP phosphodiesterase (EC 3.1.4.53), Pde4b (P14646), Pde4d (P14270). Source: Regulation of follicle-stimulating hormone and dibutyryl adenosine 3',5'-monophosphate of a phosphodiesterase isoenzyme of the Sertoli cell (PMID 6174319).
  forward direction; tissue Sertoli cell; cofactor Mg2+; rate law Michaelis-Menten; pH 8, 34 °C; Km(3',5'-Cyclic AMP) 1.69e-06 ± 1.5e-07 M, concentration(3',5'-Cyclic AMP) 6e-07 to 5e-05 M, concentration(Mg2+) 0.005 M
Rattus norvegicus: 3',5'-cyclic-AMP phosphodiesterase (EC 3.1.4.53), PDE4D (Q08499). Source: The mRNA encoding a high-affinity cAMP phosphodiesterase is regulated by hormones and cAMP (PMID 2554303).
  forward direction; tissue Sertoli cell; rate law Michaelis-Menten; recombinant; 34 °C; Km(3',5'-Cyclic AMP) 2e-06 ± 5e-07 M, concentration(3',5'-Cyclic AMP) 1e-07 to 5e-05 M
  forward direction; tissue Sertoli cell; inhibited by Rolipram
  forward direction; tissue Sertoli cell; inhibited by Ro 20-1724
  forward direction; tissue Sertoli cell; inhibited by Cilostamide
Rattus norvegicus: 3',5'-cyclic-AMP phosphodiesterase (EC 3.1.4.53), Pde11a (Q8VID6). Source: Identification of rat cyclic nucleotide phosphodiesterase 11A (PDE11A): comparison of rat and human PDE11A splicing variants (PMID 11502204).
  forward direction; rate law Michaelis-Menten; recombinant; pH 8, 37 °C; Km(3',5'-Cyclic AMP) 2.2e-06 ± 2.4e-07 M
  forward direction; rate law Michaelis-Menten; recombinant; pH 8, 37 °C; Km(3',5'-Cyclic AMP) 4e-06 ± 9.8e-07 M
  forward direction; rate law Michaelis-Menten; recombinant; pH 8, 37 °C; Km(3',5'-Cyclic AMP) 3.9e-06 ± 1.3e-07 M
Thermus thermophilus: 3',5'-cyclic-nucleotide phosphodiesterase (EC 3.1.4.17), nrnA (Q5SM25). Source: Role of RecJ-like protein with 5'-3' exonuclease activity in oligo(deoxy)nucleotide degradation (PMID 21087930).
  forward direction; cofactor Mn2+; rate law Michaelis-Menten; recombinant; pH 7.5, 37 °C; kcat/Km(3',5'-Cyclic AMP) 2.5 M^-1 s^-1, concentration(unknown compound) 1e-06 M, concentration(Mn2+) 0.005 M, kcat 0.0035 s^-1, concentration(3',5'-Cyclic AMP) 0.0001 to 0.002 M, Km(3',5'-Cyclic AMP) 0.0014 M

Reaction: H2O + 3',5'-Cyclic AMP <-> AMP (SABIO-RK)